Organisms with evidence: Comamonas testosteroni
Source: MetaCyc
The source copy stores no step order; order and directions below are inferred from shared metabolites.

Reaction steps:
1. 3,4-dichlorobenzoate + oxygen + a reduced unknown electron carrier => 3,4-dichlorobenzoate-cis-4,5-diol + an oxidized unknown electron carrier (EC 1.14.12.-)
   enzyme: 3,4-dichlorobenzoate-4,5-dioxygenase [Comamonas testosteroni], encoded by cbaA (Q44256) + cbaB (Q44257); cofactors: a Rieske [2Fe-2S] iron-sulfur cluster
2. 3,4-dichlorobenzoate-cis-4,5-diol => H+ + 5-chloroprotocatechuate + chloride (spontaneous)
3. 5-chloroprotocatechuate + oxygen => 6-chloro-2-hydroxy-4-carboxymuconate-6-semialdehyde + H+ (EC 1.13.11.8)
   enzyme: 5-chloroprotocatechuate 4,5-dioxygenase [Comamonas testosteroni], encoded by PmdA (Q8RNY0) + PmdB (Q8RNX9)
4. 6-chloro-2-hydroxy-4-carboxymuconate-6-semialdehyde => H+ + 2-pyrone-4,6-dicarboxylate + chloride (spontaneous)

Genes (4): cbaA, cbaB, PmdA, PmdB

This is the pathway 3,4-dichlorobenzoate degradation

Identifier: PWY-6217
Pathway class: Chlorobenzoate Degradation
Expected taxonomic range: Bacteria
Key reactions: 3,4-dichlorobenzoate-4,5-dioxygenase
